Type: synthetic organic

Targets:
- OX1 receptor [HCRTR1] (agonist; pEC50 4.4; human; PMID 33547286)
- OX2 receptor [HCRTR2] (agonist, full agonist, selective; pEC50 8.3; human; PMID 33547286)

Ligand: compound 1 [PMID: 33547286]